Ortholog: polyglutamine-binding protein 1
KEGG ortholog K12865
Symbol: PQBP1, NPW38

Pathways
  Spliceosome (map03040)

Diseases
  Renpenning syndrome (H01913)

Functional classification
  KEGG Orthology (KO) > Brite Hierarchies > Protein families: genetic information processing > Spliceosome
  Spliceosome > Complex B > Other components > Prp19 complex

Genes in model organisms
  Homo sapiens (human): PQBP1
  Mus musculus (house mouse): Pqbp1
  Drosophila melanogaster (fruit fly): PQBP1
  Caenorhabditis elegans (nematode): pqbp-1.1
  Arabidopsis thaliana (thale cress): AT2G41020
  Rattus norvegicus (rat): Pqbp1
  Danio rerio (zebrafish): pqbp1
  Oryza sativa japonica (Japanese rice): 4324332

References
  Okazawa H et al. Interaction between mutant ataxin-1 and PQBP-1 affects transcription and cell death. Neuron 34:701-13 (2002) doi:10.1016/S0896-6273(02)00697-9
